MNXR164481: reaction in the MetaNetX namespace

Reaction: 3 CO2 (MNXM13) + 6 NADP(+) (MNXM5) + 3 a soluble [acyl-carrier protein] (MNXM740695) + a 9-hydroxynonanoyl-[acp] (MNXM743775) + 3 H2O (WATER) = 9 H(+) (MNXM1) + 3 a malonyl-[acp] (MNXM731939) + 6 NADPH (MNXM738702) + a 3-hydroxypropanoyl-[acp] (MNXM743752)
Mass and charge balanced.
Compounds:
- CO2 (MNXM13; chebi:16526), CO2, charge 0, SMILES O=C=O
- NADP(+) (MNXM5; chebi:58349), C21H25N7O17P3, charge -3, SMILES NC(=O)C1=CC=C[N+]([C@@H]2O[C@H](COP(=O)([O-])OP(=O)([O-])OC[C@H]3O[C@@H](N4C=NC5=C4N=CN=C5N)[C@H](OP(=O)([O-])[O-])[C@@H]3O)[C@@H](O)[C@H]2O)=C1
- a soluble [acyl-carrier protein] (MNXM740695; metacycM:ACP), C14H25N3O8PS*2, charge -1, SMILES [*]N[C@@H](COP(=O)([O-])OCC(C)(C)[C@@H](O)C(=O)NCCC(=O)NCCS)C([*])=O
- a 9-hydroxynonanoyl-[acp] (MNXM743775; metacycM:9-Hydroxynonanoyl-ACP), C23H41N3O10PS*2, charge -1, SMILES [*]N[C@@H](COP(=O)([O-])OCC(C)(C)[C@@H](O)C(=O)NCCC(=O)NCCSC(=O)CCCCCCCCO)C([*])=O
- H2O (WATER; mnx:WATER), H2O, charge 0, SMILES [H]O[H]
- H(+) (MNXM1; mnx:PROTON), H, charge 1, SMILES [H+]
- a malonyl-[acp] (MNXM731939; metacycM:MALONYL-ACP), C17H26N3O11PS*2, charge -2, SMILES [*]N[C@@H](COP(=O)([O-])OCC(C)(C)[C@@H](O)C(=O)NCCC(=O)NCCSC(=O)CC(=O)[O-])C([*])=O
- NADPH (MNXM738702; chebi:57783), C21H26N7O17P3, charge -4, SMILES NC(=O)C1=CN([C@@H]2O[C@H](COP(=O)([O-])OP(=O)([O-])OC[C@H]3O[C@@H](N4C=NC5=C4N=CN=C5N)[C@H](OP(=O)([O-])[O-])[C@@H]3O)[C@@H](O)[C@H]2O)C=CC1
- a 3-hydroxypropanoyl-[acp] (MNXM743752; metacycM:3-Hydroxypropanoyl-ACP), C17H29N3O10PS*2, charge -1, SMILES [*]N[C@@H](COP(=O)([O-])OCC(C)(C)[C@@H](O)C(=O)NCCC(=O)NCCSC(=O)CCO)C([*])=O
EC numbers: 2.3.1.M63

The same reaction in each source database:
- MetaCyc RXN-19853: a 3-hydroxypropanoyl-[acp] + 3 a malonyl-[acp] + 6 NADPH + 9 H+ => a 9-hydroxynonanoyl-[acp] + 3 CO2 + 3 a soluble [acyl-carrier protein] + 6 NADP+ + 3 H2O
